MNXR183249: reaction in the MetaNetX namespace

Reaction: D-mannose + (GlcNAc)1(Man)2 = (GlcNAc)1(Man)3 + H2O
Not balanced or not checked.
Compounds:
- D-mannose (MNXM1364107; chebi:4208), C6H12O6, charge 0, SMILES OC[C@H]1OC(O)[C@@H](O)[C@@H](O)[C@@H]1O
- (GlcNAc)1(Man)2 (MNXM174069; seedM:cpd21630)
- (GlcNAc)1(Man)3 (MNXM174070; seedM:cpd21629)
- H2O (WATER; mnx:WATER), H2O, charge 0, SMILES [H]O[H]

The same reaction in each source database:
- ModelSEED rxn39919: H2O + (GlcNAc)1(Man)3 = D-Mannose + (GlcNAc)1(Man)2
